# HcpR regulon

Organism: Clostridium botulinum A str. ATCC 3502
Source: RegPrecise 3
Regulator type: Transcription factor
Regulation mode: activator
Size: 6 genes in 5 operons
Method: comparative genomics reconstruction; positions are relative to the first gene's start codon

Regulated operons:
- frdX. Site: TGGTAACATTAGTTACAG at -77 (score 5.9). Genes: frdX (CBO2922): 4Fe-4S ferredoxin iron-sulfur binding domain protein.
- hcpR. Site: CTGTAACTAATGTTACCA at -45 (score 5.9). Genes: hcpR (CBO2923): Nitric oxide-resposive transcriptional regulator HcpR, Crp family.
- hcp. Site: TTGTAACATAGGTTACAG at -122 (score 6). Genes: hcp (CBO2792): Hydroxylamine reductase (EC 1.7.-.-).
- CBO2926. Site: TAGTAACATTAGTTACTG at -110 (score 5.7). Genes: CBO2926: hypothetical protein.
- CBO1658-CBO1659. Site: GAGTAACATCCGTTACAG at -143 (score 5). Genes: CBO1658: Conserved protein; CBO1659: Conserved protein.

Biological process: Nitrosative stress response
Effector: Nitric oxide
Regulator family: CRP
Regulator locus tag: CBO2923
Regulog: HcpR - Clostridia-1
